Organism: Rattus norvegicus
Source: CORUM
Cell line: brain
Purification: pull down
Reference: PMID 12040031

Subunits (5):
- Lin7a (lin-7 cell polarity scaffold A): Protein lin-7 homolog A
- Cask (calcium/calmodulin dependent serine protein kinase): Peripheral plasma membrane protein CASK
- Caskin1 (CASK interacting protein 1): Caskin-1 
- Lin7b (lin-7 cell polarity scaffold B): Protein lin-7 homolog B
- Lin7c (lin-7 cell polarity scaffold C): Protein lin-7 homolog C 

Complex: CASK-Caskin1-Velis complex
Caskin1 and Mint1 bind to the same site on CASK and compete with each other for CASK binding.
Functions: protein complex assembly; synaptic transmission
